Reaction: NAD+ + H2O + 6,7-Dimethoxycoumarin-4-carboxaldehyde <-> NADH + H+ + 6,7-Dimethoxycoumarin-4-carboxylate (SABIO-RK)

Homo sapiens: aldehyde dehydrogenase (NAD+) (EC 1.2.1.3), ALDH2 (P05091). Source: Kinetics and Specificity of Human Liver Aldehyde Dehydrogenases toward Aliphatic, Aromatic, and Fused Polycyclic Aldehydes (PMID 8605195).
  - NAD+ + 6,7-Dimethoxycoumarin-4-carboxaldehyde + H2O => 6,7-Dimethoxycoumarin-4-carboxylate + NADH + H+; tissue liver; pH 9.5, 25 °C; Km(6,7-Dimethoxycoumarin-4-carboxaldehyde) 6.9e-07 ± 1e-07 M, kcat 0.9833 ± 0.1167 s^-1